Automatic matches of the figure's words to Mus musculus gene names (unchecked): oh, Rw, Csl

Caption: 2SC metabolism and the genomic organization and distribution of 2SC metabolic genes in prokaryotes.A, cellular thiols such as cysteine react with fumarate to form 2SC. B, 2SC breakdown pathway by Yxe enzymes (L, K, and P) in Bacillus subtilis. C, distribution of yxe locus genes in taxonomically diverse prokaryotes. The presence or absence of yxe genes that cluster on the chromosome are indicated with filled or empty boxes, respectively. 2SL genes characterized in this study are marked with a star. D, genomic organization of yxe locus genes (gray) in representative genomes. 2SL (red) sometimes replaces yxeK (blue) in the locus. 2SC, S-(2-succino)cysteine; 2SL, S-(2-succino) lyase.
Paper: Identification of a S-(2-succino)cysteine breakdown pathway that uses a novel S-(2-succino) lyase. Katie B. Hillmann, et al. J Biol Chem. 2022 Dec;298(12):102639. PMC9706529, F1
Pathway figure: Identification of a S-(2-succino)cysteine breakdown pathway that uses a novel S-(2-succino) lyase
